A compound

[Properties]
- Formula: C32H44N7O20P3S
- Exact mass: 971.1575
- Mol weight: 971.71

[Reactions]
- ATP + 2-Succinylbenzoate + CoA <=> AMP + Diphosphate + this compound (R04030, EC 6.2.1.26)
- this compound <=> 1,4-Dihydroxy-2-naphthoate + CoA (R04150, EC 4.1.3.36)
- this compound <=> Spirodilactone + CoA (R05455)
- this compound <=> 1,4-Dihydroxy-2-naphthoyl-CoA + H2O (R07263, EC 4.1.3.36)

[Pathways]
- Ubiquinone and other terpenoid-quinone biosynthesis (map00130)
- Metabolic pathways (map01100)
- Biosynthesis of secondary metabolites (map01110)
- Biosynthesis of cofactors (map01240)

[Modules]
- Menaquinone biosynthesis, chorismate (+ polyprenyl-PP) => menaquinol (M00116)
- Phylloquinone biosynthesis, chorismate (+ phytyl-PP) => phylloquinol (M00932)

Name of this compound: 2-Succinylbenzoyl-CoA
KEGG compound C03160
Also called: o-Succinylbenzoyl-CoA; Succinylbenzoyl-CoA; 4-(2-Carboxyphenyl)-4-oxobutanoyl-CoA

[Comment]
- previously considered that the location of CoA was on the aromatic carboxyl group

[Cross-references]
- PubChem: 6045
- ChEBI: 15509
- J-GLOBAL: J1.968.559D
